Kaempferol Alleviates Murine Experimental Colitis by Restoring Gut Microbiota and Inhibiting the LPS-TLR4-NFKB Axis
Kaempferol Alleviates Murine Experimental Colitis by Restoring Gut Microbiota and Inhibiting the LPS-TLR4-NF-κB Axis. Yifan Qu, et al. Front Immunol. 2021;12:679897. PMC8339999, F9

Kae exerts excellent anti-UC effects via gut microbiota pathways related to the LPS-TLR4-NF-κB core pathway. Kae reduces LPS levels by inhibiting the proliferation of pathogenic Gram-negative bacilli, thereby altering the metabolic profile, blocking NF-κB pathway activation, improving intestinal tight junction integrity, inhibiting pro-inflammatory factors, and increasing antioxidants, thus decreasing DSS-induced colonic inflammation.

Text mining of the figure suggests these Homo sapiens genes: MYD88, NLRP3, TH
Text mining of the figure suggests these Mus musculus genes: Myd88, Nlrp3, Th
